# Ceramide phosphoethanolamine (d18:0)

SwissLipids class SLM:000399807.
Abbreviation: PE-Cer(d18:0)
Synonyms: N-acylsphinganine-1-phosphoethanolamine
Parent class: Ceramide phosphoethanolamine
Formula: C21H44N2O6PR
SMILES: CCCCCCCCCCCCCCC[C@@H](O)[C@H](COP([O-])(=O)OCC[NH3+])NC([*])=O
ChEBI: CHEBI:78655
Lipid structures in the class: 85